MNXR191742: RXN-8884.c

Reaction: UDP (MNXM1102128) + solanine (MNXM1108044) + 2 H(+) (MNXM1) = UDP-beta-L-rhamnose (MNXM1104675) + beta-solanine (MNXM728093)
Mass and charge balanced.
Compounds:
- UDP (MNXM1102128; chebi:58223), C9H11N2O12P2, charge -3, SMILES O=C1C=CN([C@@H]2O[C@H](COP(=O)([O-])OP(=O)([O-])[O-])[C@@H](O)[C@H]2O)C(=O)N1
- solanine (MNXM1108044; chebi:9188), C45H73NO15, charge 0, SMILES C[C@H]1CC[C@@H]2[C@@H](C)[C@H]3[C@H](C[C@H]4[C@@H]5CC=C6C[C@@H](O[C@@H]7O[C@H](CO)[C@H](O)[C@H](O[C@@H]8O[C@H](CO)[C@@H](O)[C@H](O)[C@H]8O)[C@H]7O[C@@H]7O[C@@H](C)[C@H](O)[C@@H](O)[C@H]7O)CC[C@]6(C)[C@H]5CC[C@]34C)N2C1
- H(+) (MNXM1; mnx:PROTON), H, charge 1, SMILES [H+]
- UDP-beta-L-rhamnose (MNXM1104675; chebi:83836), C15H22N2O16P2, charge -2, SMILES C[C@@H]1O[C@H](OP(=O)([O-])OP(=O)([O-])OC[C@H]2O[C@@H](N3C=CC(=O)NC3=O)[C@H](O)[C@@H]2O)[C@H](O)[C@H](O)[C@H]1O
- beta-solanine (MNXM728093; metacycM:CPD-9212), C39H64NO11, charge 1, SMILES C[C@H]1CC[C@@H]2[C@@H](C)[C@H]3[C@H](C[C@H]4[C@@H]5CC=C6C[C@@H](O[C@@H]7O[C@H](CO)[C@H](O)[C@H](O[C@@H]8O[C@H](CO)[C@@H](O)[C@H](O)[C@H]8O)[C@H]7O)CC[C@]6(C)[C@H]5CC[C@]34C)[NH+]2C1
EC numbers: 2.4.1; 2.4.1.-

The same reaction in each source database:
- MetaCyc RXN-8884: UDP-beta-L-rhamnose + beta-solanine => alpha-solanine + UDP + H+
- ModelSEED rxn25211 (RXN-8884.c): UDP-L-rhamnose + beta-solanine = UDP + alpha-solanine
